MNXR197115: reaction in the MetaNetX namespace

Reaction: myo-inositol (MNXM1105941) + D-galactosylononitol (MNXM7240) = galactinol (MNXM1371207) + 1D-4-O-methyl-myo-inositol (MNXM733521)
Mass and charge balanced.
EC numbers: 2.4.1

The same reaction in each source database:
- MetaCyc RXN-8281: D-ononitol + galactinol => D-galactosylononitol + myo-inositol
